Regulon: CNAG_04864 regulon (part 2 of 2)
Species: Cryptococcus neoformans H99
Database: YEASTRACT+
Systematic name: CNAG_04864
Product: iron regulator 1
Targets: 2629 genes: 0 with DNA binding evidence, 2629 with expression evidence, 0 with both
Sign: positive means that the factor raises the gene's expression

CNAG_03997, CNAG_03998, CNAG_03999, CNAG_04003, CNAG_04017, CNAG_07489, CNAG_07490, CNAG_04025, CNAG_04027, CNAG_04039, CNAG_04043, CNAG_07492, CNAG_07493, CNAG_04063, CNAG_04077, CNAG_04084, CNAG_04090, CNAG_04099, CNAG_07498, CNAG_06962, CNAG_03083, CNAG_03082, CNAG_03072, CNAG_03069, CNAG_03060,
CNAG_03059, CNAG_03058, CNAG_03039, CNAG_03020, CNAG_03019, CNAG_03012, CNAG_03011, CNAG_03008, CNAG_03007, CNAG_03002, CNAG_02996, CNAG_02995, CNAG_02990, CNAG_02986, CNAG_02985, CNAG_02978, CNAG_02974, CNAG_02969, CNAG_02968, CNAG_02959, CNAG_02958, CNAG_07512, CNAG_02942, CNAG_02935, CNAG_02934,
CNAG_02933, CNAG_02924, CNAG_02905, CNAG_02903, CNAG_02898, CNAG_02893, CNAG_02892, CNAG_02877, CNAG_02874, CNAG_02873, CNAG_02864, CNAG_02848, CNAG_02846, CNAG_02839, CNAG_02838, CNAG_07519, CNAG_02834, CNAG_02819, CNAG_02818, CNAG_02815, CNAG_07522, CNAG_02801, CNAG_02788, CNAG_02751, CNAG_02701,
CNAG_02697, CNAG_02693, CNAG_02692, CNAG_02691, CNAG_02690, CNAG_02678, CNAG_02674, CNAG_02673, CNAG_02667, CNAG_02663, CNAG_02662, CNAG_02660, CNAG_02655, CNAG_07531, CNAG_07541, CNAG_07542, CNAG_07551, CNAG_07555, CNAG_07557, CNAG_07558, CNAG_07560, CNAG_07561, CNAG_07571, CNAG_02606, CNAG_02605,
CNAG_02604, CNAG_02603, CNAG_02593, CNAG_02591, CNAG_02590, CNAG_02587, CNAG_02576, CNAG_02575, CNAG_07574, CNAG_02568, CNAG_02562, CNAG_07971, CNAG_02561, CNAG_06879, CNAG_06880, CNAG_06881, CNAG_07577, CNAG_06884, CNAG_06892, CNAG_06901, CNAG_06905, CNAG_06910, CNAG_06912, CNAG_06913, CNAG_06919,
CNAG_06923, CNAG_06924, CNAG_04938, CNAG_04945, CNAG_04958, CNAG_04959, CNAG_07797, CNAG_07798, CNAG_04970, CNAG_04974, CNAG_04981, CNAG_04988, CNAG_04989, CNAG_07802, CNAG_04998, CNAG_04999, CNAG_05005, CNAG_05015, CNAG_05016, CNAG_05017, CNAG_07807, CNAG_05055, CNAG_05060, CNAG_05066, CNAG_05090,
CNAG_05095, CNAG_05097, CNAG_05104, CNAG_05109, CNAG_05112, CNAG_05119, CNAG_05138, CNAG_05146, CNAG_05155, CNAG_05167, CNAG_05168, CNAG_05170, CNAG_05171, CNAG_05178, CNAG_05179, CNAG_05199, CNAG_05223, CNAG_05232, CNAG_07975, CNAG_05246, CNAG_05251, CNAG_05253, CNAG_05256, CNAG_05278, CNAG_05279,
CNAG_05283, CNAG_05296, CNAG_05299, CNAG_05300, CNAG_05302, CNAG_05304, CNAG_05309, CNAG_05316, CNAG_05320, CNAG_05324, CNAG_05329, CNAG_06876, CNAG_06868, CNAG_06843, CNAG_06836, CNAG_06835, CNAG_06827, CNAG_06821, CNAG_06817, CNAG_06816, CNAG_06808, CNAG_06806, CNAG_07407, CNAG_01446, CNAG_01422,
CNAG_01412, CNAG_01391, CNAG_01387, CNAG_01386, CNAG_07421, CNAG_01380, CNAG_01375, CNAG_01368, CNAG_01360, CNAG_01344, CNAG_01341, CNAG_01331, CNAG_01275, CNAG_01265, CNAG_01261, CNAG_01242, CNAG_01223, CNAG_01221, CNAG_01212, CNAG_07434, CNAG_01199, CNAG_01190, CNAG_01185, CNAG_01175, CNAG_01139,
CNAG_01138, CNAG_01137, CNAG_01121, CNAG_01118, CNAG_01112, CNAG_01108, CNAG_01102, CNAG_01094, CNAG_01093, CNAG_01090, CNAG_01086, CNAG_01081, CNAG_01078, CNAG_01077, CNAG_01076, CNAG_01075, CNAG_01074, CNAG_07443, CNAG_01061, CNAG_01056, CNAG_01055, CNAG_01052, CNAG_01043, CNAG_01040, CNAG_01031,
CNAG_01014, CNAG_01010, CNAG_01007, CNAG_01001, CNAG_00999, CNAG_00995, CNAG_00981, CNAG_00973, CNAG_00972, CNAG_00964, CNAG_07446, CNAG_00961, CNAG_00938, CNAG_00936, CNAG_00932, CNAG_00929, CNAG_00925, CNAG_00924, CNAG_00920, CNAG_07448, CNAG_00909, CNAG_00905, CNAG_00895, CNAG_00893, CNAG_00875,
CNAG_00870, CNAG_00869, CNAG_00867, CNAG_00866, CNAG_02556, CNAG_02550, CNAG_02549, CNAG_02548, CNAG_02543, CNAG_02542, CNAG_02526, CNAG_02525, CNAG_02519, CNAG_02503, CNAG_02500, CNAG_02475, CNAG_07626, CNAG_02470, CNAG_02463, CNAG_07629, CNAG_02447, CNAG_02444, CNAG_02440, CNAG_02438, CNAG_02423,
CNAG_02415, CNAG_02409, CNAG_02407, CNAG_02398, CNAG_02396, CNAG_07633, CNAG_02362, CNAG_02360, CNAG_02351, CNAG_02348, CNAG_02347, CNAG_02343, CNAG_02335, CNAG_02325, CNAG_02318, CNAG_02315, CNAG_02313, CNAG_02312, CNAG_02297, CNAG_02283, CNAG_02282, CNAG_07641, CNAG_02264, CNAG_02263, CNAG_02240,
CNAG_02236, CNAG_02230, CNAG_07646, CNAG_02227, CNAG_02226, CNAG_02225, CNAG_02217, CNAG_02214, CNAG_02211, CNAG_02203, CNAG_02191, CNAG_02182, CNAG_02170, CNAG_02169, CNAG_02165, CNAG_02164, CNAG_02156, CNAG_02131, CNAG_02129, CNAG_02123, CNAG_02122, CNAG_02120, CNAG_02114, CNAG_02107, CNAG_02104,
CNAG_02093, CNAG_02083, CNAG_02072, CNAG_02070, CNAG_02069, CNAG_02049, CNAG_02047, CNAG_02041, CNAG_02029, CNAG_02028, CNAG_02023, CNAG_06524, CNAG_06533, CNAG_06539, CNAG_06541, CNAG_06554, CNAG_06555, CNAG_06556, CNAG_06557, CNAG_06559, CNAG_06560, CNAG_07658, CNAG_06574, CNAG_06576, CNAG_06577,
CNAG_06590, CNAG_06592, CNAG_06593, CNAG_06612, CNAG_06616, CNAG_06617, CNAG_06623, CNAG_06625, CNAG_06632, CNAG_06640, CNAG_06650, CNAG_06651, CNAG_06658, CNAG_06668, CNAG_06669, CNAG_06672, CNAG_07177, CNAG_06693, CNAG_06698, CNAG_06699, CNAG_05671, CNAG_05686, CNAG_05697, CNAG_05707, CNAG_05714,
CNAG_05732, CNAG_05733, CNAG_05735, CNAG_05741, CNAG_05745, CNAG_05750, CNAG_05758, CNAG_05760, CNAG_05766, CNAG_05774, CNAG_05783, CNAG_05799, CNAG_05802, CNAG_05803, CNAG_05807, CNAG_05808, CNAG_05828, CNAG_05844, CNAG_05847, CNAG_07676, CNAG_07677, CNAG_05852, CNAG_05862, CNAG_05864, CNAG_05871,
CNAG_05872, CNAG_05886, CNAG_05891, CNAG_05903, CNAG_05913, CNAG_05914, CNAG_05915, CNAG_05918, CNAG_05932, CNAG_05937, CNAG_05940, CNAG_07691, CNAG_07992, CNAG_07693, CNAG_05974, CNAG_03084, CNAG_03133, CNAG_07713, CNAG_03141, CNAG_03142, CNAG_03145, CNAG_03154, CNAG_03156, CNAG_03161, CNAG_03162,
CNAG_03170, CNAG_03176, CNAG_03182, CNAG_07718, CNAG_03224, CNAG_03228, CNAG_03230, CNAG_03232, CNAG_03233, CNAG_03234, CNAG_03268, CNAG_03282, CNAG_03309, CNAG_03314, CNAG_03320, CNAG_03339, CNAG_03340, CNAG_03347, CNAG_03352, CNAG_03363, CNAG_03365, CNAG_03395, CNAG_03408, CNAG_03410, CNAG_03449,
CNAG_03450, CNAG_03452, CNAG_03461, CNAG_03464, CNAG_07734, CNAG_03465, CNAG_03475, CNAG_03477, CNAG_03481, CNAG_03482, CNAG_03483, CNAG_03491, CNAG_03492, CNAG_03494, CNAG_03498, CNAG_07995, CNAG_03543, CNAG_03553, CNAG_03557, CNAG_03558, CNAG_03563, CNAG_03564, CNAG_03565, CNAG_03566, CNAG_03570,
CNAG_03589, CNAG_07751, CNAG_06976, CNAG_06993, CNAG_04103, CNAG_04104, CNAG_04105, CNAG_07755, CNAG_04106, CNAG_04107, CNAG_04108, CNAG_04112, CNAG_04114, CNAG_04117, CNAG_04121, CNAG_04124, CNAG_07757, CNAG_04139, CNAG_04143, CNAG_07758, CNAG_04155, CNAG_04163, CNAG_04166, CNAG_04167, CNAG_07997,
CNAG_04185, CNAG_04186, CNAG_04192, CNAG_04193, CNAG_04195, CNAG_04196, CNAG_04199, CNAG_04200, CNAG_04201, CNAG_04202, CNAG_04203, CNAG_04206, CNAG_04208, CNAG_04210, CNAG_04211, CNAG_04217, CNAG_04219, CNAG_04220, CNAG_04225, CNAG_04240, CNAG_04241, CNAG_04242, CNAG_04245, CNAG_04248, CNAG_07763,
CNAG_04253, CNAG_04256, CNAG_04257, CNAG_04265, CNAG_04267, CNAG_04268, CNAG_04270, CNAG_04271, CNAG_04272, CNAG_04275, CNAG_04284, CNAG_04288, CNAG_04291, CNAG_04293, CNAG_04294, CNAG_04308, CNAG_04309, CNAG_04313, CNAG_04314, CNAG_04315, CNAG_04322, CNAG_04325, CNAG_04326, CNAG_04327, CNAG_04328,
CNAG_04333, CNAG_04337, CNAG_04338, CNAG_04339, CNAG_04343, CNAG_04348, CNAG_04350, CNAG_04351, CNAG_04353, CNAG_04359, CNAG_04361, CNAG_04371, CNAG_04375, CNAG_04377, CNAG_04386, CNAG_04387, CNAG_04388, CNAG_07765, CNAG_07766, CNAG_04401, CNAG_04402, CNAG_04405, CNAG_04409, CNAG_04416, CNAG_07767,
CNAG_04417, CNAG_04433, CNAG_04440, CNAG_04441, CNAG_04443, CNAG_04447, CNAG_04459, CNAG_04462, CNAG_04463, CNAG_04469, CNAG_04470, CNAG_04472, CNAG_04475, CNAG_04476, CNAG_04478, CNAG_04485, CNAG_04486, CNAG_07775, CNAG_04498, CNAG_04500, CNAG_04501, CNAG_04502, CNAG_04503, CNAG_04504, CNAG_04507,
CNAG_04521, CNAG_04522, CNAG_04523, CNAG_04524, CNAG_04531, CNAG_07779, CNAG_04541, CNAG_04546, CNAG_07780, CNAG_07782, CNAG_06999, CNAG_07000, CNAG_07784, CNAG_07785, CNAG_04920, CNAG_04903, CNAG_04892, CNAG_04891, CNAG_04890, CNAG_04889, CNAG_04887, CNAG_04886, CNAG_07844, CNAG_04880, CNAG_04877,
CNAG_04871, CNAG_04869, CNAG_04864, CNAG_04862, CNAG_04850, CNAG_04848, CNAG_04846, CNAG_04833, CNAG_04820, CNAG_04819, CNAG_04818, CNAG_04816, CNAG_04804, CNAG_04803, CNAG_04794, CNAG_04789, CNAG_04775, CNAG_04773, CNAG_04771, CNAG_04760, CNAG_04758, CNAG_04753, CNAG_04751, CNAG_04750, CNAG_04747,
CNAG_04746, CNAG_04737, CNAG_04736, CNAG_04735, CNAG_04727, CNAG_04724, CNAG_04704, CNAG_04698, CNAG_04696, CNAG_04690, CNAG_04688, CNAG_04687, CNAG_04675, CNAG_04669, CNAG_04668, CNAG_04659, CNAG_04658, CNAG_04656, CNAG_07857, CNAG_04640, CNAG_04637, CNAG_04630, CNAG_04617, CNAG_04616, CNAG_04601,
CNAG_04594, CNAG_04587, CNAG_07862, CNAG_04566, CNAG_07866, CNAG_01463, CNAG_01465, CNAG_01466, CNAG_01467, CNAG_01471, CNAG_01478, CNAG_01479, CNAG_01481, CNAG_01490, CNAG_01493, CNAG_01499, CNAG_01504, CNAG_01506, CNAG_01521, CNAG_01524, CNAG_01526, CNAG_01529, CNAG_01539, CNAG_01542, CNAG_01558,
CNAG_01584, CNAG_01585, CNAG_01601, CNAG_01604, CNAG_01605, CNAG_01615, CNAG_07594, CNAG_01621, CNAG_01622, CNAG_01632, CNAG_01646, CNAG_01648, CNAG_01653, CNAG_01690, CNAG_01691, CNAG_01696, CNAG_01697, CNAG_01702, CNAG_01714, CNAG_01725, CNAG_01727, CNAG_01732, CNAG_01735, CNAG_01736, CNAG_01743,
CNAG_01746, CNAG_01750, CNAG_01751, CNAG_01753, CNAG_01788, CNAG_01803, CNAG_01821, CNAG_07607, CNAG_01834, CNAG_01846, CNAG_01847, CNAG_01855, CNAG_01860, CNAG_01865, CNAG_01890, CNAG_01892, CNAG_01908, CNAG_01913, CNAG_01919, CNAG_01920, CNAG_01921, CNAG_01924, CNAG_01925, CNAG_01942, CNAG_01944,
CNAG_01945, CNAG_01949, CNAG_01952, CNAG_01953, CNAG_01954, CNAG_01963, CNAG_01964, CNAG_01965, CNAG_01970, CNAG_01982, CNAG_01986, CNAG_01989, CNAG_01994, CNAG_01995, CNAG_08013, CNAG_02004, CNAG_02005, CNAG_02006, CNAG_02013, CNAG_07619, CNAG_05993, CNAG_05994, CNAG_08014, CNAG_05996, CNAG_06008,
CNAG_06016, CNAG_06017, CNAG_06029, CNAG_06030, CNAG_06031, CNAG_06048, CNAG_06052, CNAG_06056, CNAG_06075, CNAG_06106, CNAG_06107, CNAG_06109, CNAG_06113, CNAG_06121, CNAG_06122, CNAG_06136, CNAG_06150, CNAG_06152, CNAG_06157, CNAG_06168, CNAG_06169, CNAG_06172, CNAG_06186, CNAG_07911, CNAG_06201,
CNAG_06203, CNAG_06204, CNAG_06205, CNAG_06207, CNAG_06229, CNAG_06232, CNAG_06238, CNAG_06239, CNAG_06241, CNAG_06242, CNAG_06244, CNAG_06259, CNAG_06286, CNAG_06289, CNAG_06291, CNAG_06292, CNAG_06294, CNAG_06296, CNAG_06297, CNAG_06298, CNAG_06299, CNAG_06309, CNAG_06311, CNAG_07933, CNAG_06312,
CNAG_06322, CNAG_06323, CNAG_06329, CNAG_06331, CNAG_06334, CNAG_06336, CNAG_06349, CNAG_06371, CNAG_06372, CNAG_06373, CNAG_06374, CNAG_06381, CNAG_06382, CNAG_06383, CNAG_06388, CNAG_06396, CNAG_06401, CNAG_06404, CNAG_06409, CNAG_06427, CNAG_06428, CNAG_07939, CNAG_06443, CNAG_06453, CNAG_06460,
CNAG_06475, CNAG_07943, CNAG_06493, CNAG_06497, CNAG_06499, CNAG_06512, CNAG_06515, CNAG_06516, CNAG_05336, CNAG_05337, CNAG_05341, CNAG_05342, CNAG_05356, CNAG_07870, CNAG_05376, CNAG_05377, CNAG_05379, CNAG_05383, CNAG_05388, CNAG_05392, CNAG_05397, CNAG_05423, CNAG_05441, CNAG_05447, CNAG_05449,
CNAG_05450, CNAG_05455, CNAG_05463, CNAG_05478, CNAG_05479, CNAG_05482, CNAG_05496, CNAG_05500, CNAG_05501, CNAG_05505, CNAG_05509, CNAG_05555, CNAG_05598, CNAG_05607, CNAG_05608, CNAG_05632, CNAG_05638, CNAG_05641, CNAG_05643, CNAG_05649, CNAG_05652, CNAG_05654, CNAG_05665, CNAG_09007, CNAG_09011

RNA-seq analysis - WT vs TF Deletion (indirect evidence; PMID 22174677). Strain KN99. Condition: Cells cultured overnight in YPD liquid medium (1% yeast extract, 2% peptone, 2% glucose) at 30°C with shaking (230 rpm). Then shifted to capsule non-inducing condition — DMEM, 30°C, room air for 90 min. Genes negatively regulated (987):
CNAG_00015, CNAG_00016, CNAG_00018, CNAG_00022, CNAG_00029, CNAG_00052, CNAG_00053, CNAG_00074, CNAG_00091, CNAG_00093, CNAG_00098, CNAG_07309, CNAG_07310, CNAG_00123, CNAG_00156, CNAG_00161, CNAG_00162, CNAG_00163, CNAG_00187, CNAG_07324, CNAG_07326, CNAG_07338, CNAG_07342, CNAG_00229, CNAG_00235,
CNAG_00266, CNAG_00269, CNAG_00274, CNAG_00275, CNAG_00276, CNAG_00286, CNAG_00288, CNAG_00306, CNAG_00330, CNAG_00331, CNAG_00349, CNAG_00351, CNAG_00352, CNAG_00369, CNAG_00374, CNAG_07358, CNAG_00394, CNAG_00395, CNAG_00400, CNAG_00409, CNAG_00433, CNAG_00445, CNAG_00451, CNAG_00453, CNAG_00454,
CNAG_00456, CNAG_00462, CNAG_00465, CNAG_00470, CNAG_00474, CNAG_07361, CNAG_00485, CNAG_00491, CNAG_00503, CNAG_00505, CNAG_00515, CNAG_00517, CNAG_00519, CNAG_00522, CNAG_00526, CNAG_00532, CNAG_00536, CNAG_00538, CNAG_00539, CNAG_07367, CNAG_00563, CNAG_00572, CNAG_00586, CNAG_00587, CNAG_00588,
CNAG_00595, CNAG_00596, CNAG_00637, CNAG_00638, CNAG_00639, CNAG_00652, CNAG_00654, CNAG_00661, CNAG_00662, CNAG_00663, CNAG_00675, CNAG_00689, CNAG_00690, CNAG_00691, CNAG_00692, CNAG_00700, CNAG_00705, CNAG_00710, CNAG_00715, CNAG_00719, CNAG_00732, CNAG_00735, CNAG_00736, CNAG_00745, CNAG_00800,
CNAG_00802, CNAG_00804, CNAG_00815, CNAG_00816, CNAG_00832, CNAG_00836, CNAG_00838, CNAG_00840, CNAG_00843, CNAG_00844, CNAG_00851, CNAG_00855, CNAG_07387, CNAG_07388, CNAG_07392, CNAG_06801, CNAG_06800, CNAG_06798, CNAG_06791, CNAG_07460, CNAG_06781, CNAG_06773, CNAG_06771, CNAG_06761, CNAG_06743,
CNAG_06742, CNAG_07463, CNAG_06726, CNAG_06723, CNAG_06722, CNAG_03596, CNAG_03623, CNAG_03650, CNAG_03651, CNAG_03662, CNAG_03664, CNAG_03667, CNAG_03668, CNAG_03672, CNAG_03679, CNAG_03685, CNAG_03686, CNAG_03688, CNAG_03694, CNAG_03695, CNAG_03696, CNAG_03698, CNAG_03707, CNAG_03713, CNAG_03722,
CNAG_07476, CNAG_03738, CNAG_03746, CNAG_03764, CNAG_03771, CNAG_03777, CNAG_07481, CNAG_03813, CNAG_03823, CNAG_03826, CNAG_03837, CNAG_03838, CNAG_03840, CNAG_03847, CNAG_03858, CNAG_03865, CNAG_03868, CNAG_03873, CNAG_03874, CNAG_03891, CNAG_03900, CNAG_03901, CNAG_03902, CNAG_03909, CNAG_03913,
CNAG_03915, CNAG_03924, CNAG_07485, CNAG_03953, CNAG_03958, CNAG_03965, CNAG_03985, CNAG_03992, CNAG_03998, CNAG_03999, CNAG_04012, CNAG_07489, CNAG_04025, CNAG_04039, CNAG_04043, CNAG_04050, CNAG_07493, CNAG_04076, CNAG_04077, CNAG_04080, CNAG_04099, CNAG_07498, CNAG_03083, CNAG_03082, CNAG_03069,
CNAG_03059, CNAG_03058, CNAG_03047, CNAG_03039, CNAG_03034, CNAG_03020, CNAG_03011, CNAG_03008, CNAG_03007, CNAG_03002, CNAG_02995, CNAG_02990, CNAG_02989, CNAG_02986, CNAG_02985, CNAG_02969, CNAG_02968, CNAG_02966, CNAG_02959, CNAG_02958, CNAG_07512, CNAG_02944, CNAG_02935, CNAG_02934, CNAG_02918,
CNAG_02906, CNAG_02903, CNAG_02900, CNAG_02899, CNAG_02898, CNAG_02893, CNAG_02892, CNAG_02878, CNAG_02877, CNAG_02864, CNAG_02848, CNAG_02846, CNAG_02839, CNAG_02838, CNAG_02819, CNAG_02818, CNAG_02815, CNAG_07522, CNAG_02804, CNAG_02794, CNAG_02793, CNAG_07523, CNAG_02776, CNAG_02738, CNAG_02717,
CNAG_02701, CNAG_02697, CNAG_02690, CNAG_02681, CNAG_02677, CNAG_02663, CNAG_07531, CNAG_07541, CNAG_07542, CNAG_07546, CNAG_07547, CNAG_07551, CNAG_07573, CNAG_02604, CNAG_02603, CNAG_02598, CNAG_02592, CNAG_02575, CNAG_02568, CNAG_02561, CNAG_06879, CNAG_06881, CNAG_07578, CNAG_06884, CNAG_06901,
CNAG_06910, CNAG_06913, CNAG_06919, CNAG_06923, CNAG_06924, CNAG_04953, CNAG_07797, CNAG_07798, CNAG_04970, CNAG_04981, CNAG_04988, CNAG_07802, CNAG_05015, CNAG_05016, CNAG_05017, CNAG_07807, CNAG_05055, CNAG_05058, CNAG_05086, CNAG_05097, CNAG_05103, CNAG_05109, CNAG_05112, CNAG_05115, CNAG_05135,
CNAG_05146, CNAG_05167, CNAG_05169, CNAG_05170, CNAG_05178, CNAG_05220, CNAG_05232, CNAG_07975, CNAG_05246, CNAG_05253, CNAG_05256, CNAG_05278, CNAG_05279, CNAG_05283, CNAG_05295, CNAG_05296, CNAG_05300, CNAG_05302, CNAG_05303, CNAG_05304, CNAG_05316, CNAG_05320, CNAG_05321, CNAG_05324, CNAG_07977,
CNAG_05329, CNAG_05330, CNAG_06863, CNAG_06843, CNAG_06836, CNAG_06835, CNAG_06829, CNAG_06827, CNAG_06821, CNAG_06818, CNAG_06817, CNAG_06816, CNAG_06808, CNAG_06806, CNAG_01448, CNAG_01446, CNAG_01422, CNAG_01403, CNAG_01396, CNAG_01387, CNAG_01379, CNAG_01375, CNAG_01350, CNAG_01341, CNAG_01331,
CNAG_01262, CNAG_01261, CNAG_01242, CNAG_01229, CNAG_01223, CNAG_01221, CNAG_01214, CNAG_01185, CNAG_01171, CNAG_01141, CNAG_01139, CNAG_01138, CNAG_01137, CNAG_01121, CNAG_01112, CNAG_01108, CNAG_01102, CNAG_01094, CNAG_01090, CNAG_01081, CNAG_01078, CNAG_01076, CNAG_01075, CNAG_01074, CNAG_07443,
CNAG_01061, CNAG_07444, CNAG_01055, CNAG_01044, CNAG_01043, CNAG_01040, CNAG_01032, CNAG_00999, CNAG_00981, CNAG_00972, CNAG_00964, CNAG_07446, CNAG_00961, CNAG_00936, CNAG_00934, CNAG_00932, CNAG_00929, CNAG_00925, CNAG_00920, CNAG_07448, CNAG_00905, CNAG_00896, CNAG_00895, CNAG_00893, CNAG_00892,
CNAG_00875, CNAG_00869, CNAG_00866, CNAG_02558, CNAG_02551, CNAG_02549, CNAG_02548, CNAG_02543, CNAG_02542, CNAG_02530, CNAG_02526, CNAG_02525, CNAG_02519, CNAG_02503, CNAG_02493, CNAG_02476, CNAG_02475, CNAG_07626, CNAG_02463, CNAG_02458, CNAG_07629, CNAG_02438, CNAG_02433, CNAG_02415, CNAG_02412,
CNAG_02407, CNAG_02396, CNAG_02394, CNAG_02364, CNAG_02360, CNAG_02343, CNAG_02339, CNAG_02338, CNAG_02319, CNAG_02315, CNAG_02313, CNAG_02297, CNAG_07641, CNAG_02264, CNAG_02263, CNAG_02240, CNAG_02230, CNAG_02226, CNAG_02215, CNAG_02214, CNAG_02206, CNAG_02203, CNAG_02182, CNAG_02156, CNAG_02130,
CNAG_02122, CNAG_02120, CNAG_02119, CNAG_02107, CNAG_02104, CNAG_02087, CNAG_02083, CNAG_02078, CNAG_02072, CNAG_02070, CNAG_02049, CNAG_02041, CNAG_02023, CNAG_06524, CNAG_06536, CNAG_06539, CNAG_06554, CNAG_06555, CNAG_06556, CNAG_06557, CNAG_06574, CNAG_06577, CNAG_06589, CNAG_06590, CNAG_06612,
CNAG_06616, CNAG_06617, CNAG_06622, CNAG_06623, CNAG_06650, CNAG_06651, CNAG_06652, CNAG_06658, CNAG_06659, CNAG_06668, CNAG_06669, CNAG_06672, CNAG_07665, CNAG_06686, CNAG_06695, CNAG_06698, CNAG_05686, CNAG_05697, CNAG_05707, CNAG_05714, CNAG_05732, CNAG_05735, CNAG_05741, CNAG_05745, CNAG_05750,
CNAG_07991, CNAG_05778, CNAG_05783, CNAG_05803, CNAG_05815, CNAG_05820, CNAG_05828, CNAG_05836, CNAG_05845, CNAG_05847, CNAG_07677, CNAG_05871, CNAG_05872, CNAG_05874, CNAG_05918, CNAG_05937, CNAG_07691, CNAG_07992, CNAG_07695, CNAG_03084, CNAG_03123, CNAG_03133, CNAG_03154, CNAG_03161, CNAG_03162,
CNAG_03165, CNAG_03170, CNAG_03182, CNAG_07718, CNAG_03224, CNAG_03230, CNAG_03231, CNAG_03232, CNAG_03233, CNAG_03234, CNAG_03243, CNAG_03246, CNAG_03262, CNAG_03268, CNAG_03282, CNAG_03284, CNAG_03309, CNAG_03318, CNAG_03319, CNAG_03333, CNAG_03339, CNAG_03352, CNAG_03354, CNAG_03360, CNAG_03363,
CNAG_03365, CNAG_03381, CNAG_03386, CNAG_03395, CNAG_03398, CNAG_03410, CNAG_03424, CNAG_03432, CNAG_03437, CNAG_03449, CNAG_03452, CNAG_03461, CNAG_03464, CNAG_07734, CNAG_03465, CNAG_03475, CNAG_03481, CNAG_03482, CNAG_03483, CNAG_03491, CNAG_03498, CNAG_03521, CNAG_07745, CNAG_07746, CNAG_03543,
CNAG_03552, CNAG_03557, CNAG_03558, CNAG_03564, CNAG_03565, CNAG_03589, CNAG_07751, CNAG_06976, CNAG_06993, CNAG_04105, CNAG_04106, CNAG_04107, CNAG_04108, CNAG_04112, CNAG_04114, CNAG_04121, CNAG_04122, CNAG_04132, CNAG_04139, CNAG_04141, CNAG_04142, CNAG_04143, CNAG_07758, CNAG_04155, CNAG_04163,
CNAG_04165, CNAG_04166, CNAG_04167, CNAG_07760, CNAG_04181, CNAG_04182, CNAG_04185, CNAG_04186, CNAG_04193, CNAG_04195, CNAG_04196, CNAG_04199, CNAG_04200, CNAG_04201, CNAG_04202, CNAG_04203, CNAG_04204, CNAG_04206, CNAG_04208, CNAG_04210, CNAG_04211, CNAG_04218, CNAG_04219, CNAG_04220, CNAG_04225,
CNAG_04226, CNAG_04240, CNAG_04241, CNAG_04242, CNAG_04245, CNAG_04257, CNAG_04258, CNAG_04259, CNAG_04265, CNAG_04270, CNAG_04271, CNAG_04272, CNAG_04275, CNAG_04281, CNAG_04286, CNAG_04288, CNAG_04290, CNAG_04291, CNAG_04293, CNAG_04295, CNAG_04299, CNAG_04303, CNAG_04306, CNAG_04308, CNAG_04309,
CNAG_04310, CNAG_04313, CNAG_04315, CNAG_04322, CNAG_04325, CNAG_04326, CNAG_04328, CNAG_04337, CNAG_04338, CNAG_04339, CNAG_04343, CNAG_04348, CNAG_04349, CNAG_04350, CNAG_04351, CNAG_04353, CNAG_04361, CNAG_04367, CNAG_04371, CNAG_04375, CNAG_04377, CNAG_04379, CNAG_04386, CNAG_04387, CNAG_07765,
CNAG_07766, CNAG_04392, CNAG_04395, CNAG_04396, CNAG_04402, CNAG_04405, CNAG_04406, CNAG_04410, CNAG_04416, CNAG_04417, CNAG_04437, CNAG_04440, CNAG_04441, CNAG_04443, CNAG_04455, CNAG_04457, CNAG_04459, CNAG_04460, CNAG_04462, CNAG_04463, CNAG_04466, CNAG_04469, CNAG_04470, CNAG_04471, CNAG_04472,
CNAG_04475, CNAG_04476, CNAG_04478, CNAG_04486, CNAG_07775, CNAG_04494, CNAG_04498, CNAG_04500, CNAG_04501, CNAG_04503, CNAG_04504, CNAG_04505, CNAG_04511, CNAG_04512, CNAG_04521, CNAG_04522, CNAG_04523, CNAG_04524, CNAG_04531, CNAG_07779, CNAG_04541, CNAG_04544, CNAG_04546, CNAG_07780, CNAG_07782,
CNAG_06999, CNAG_07000, CNAG_07784, CNAG_04920, CNAG_04909, CNAG_04903, CNAG_04891, CNAG_04890, CNAG_04889, CNAG_04887, CNAG_04886, CNAG_07844, CNAG_04880, CNAG_04877, CNAG_04871, CNAG_04869, CNAG_04864, CNAG_04863, CNAG_04862, CNAG_04846, CNAG_04820, CNAG_04819, CNAG_04818, CNAG_04816, CNAG_04810,
CNAG_04806, CNAG_04804, CNAG_04794, CNAG_04789, CNAG_04777, CNAG_04775, CNAG_04773, CNAG_04771, CNAG_04760, CNAG_04758, CNAG_04753, CNAG_04750, CNAG_04747, CNAG_04728, CNAG_04727, CNAG_04714, CNAG_04713, CNAG_04707, CNAG_04691, CNAG_04690, CNAG_04689, CNAG_04688, CNAG_04687, CNAG_04676, CNAG_04675,
CNAG_04669, CNAG_04659, CNAG_04658, CNAG_04656, CNAG_07857, CNAG_04637, CNAG_04632, CNAG_04620, CNAG_04617, CNAG_04616, CNAG_04600, CNAG_04594, CNAG_04587, CNAG_07862, CNAG_07866, CNAG_07868, CNAG_01463, CNAG_01466, CNAG_01467, CNAG_01471, CNAG_01489, CNAG_01490, CNAG_01493, CNAG_01504, CNAG_08003,
CNAG_01506, CNAG_01518, CNAG_01521, CNAG_01524, CNAG_01526, CNAG_01529, CNAG_01539, CNAG_01577, CNAG_01578, CNAG_01584, CNAG_01585, CNAG_01601, CNAG_01603, CNAG_01604, CNAG_01605, CNAG_01615, CNAG_07594, CNAG_01621, CNAG_01622, CNAG_01646, CNAG_01648, CNAG_01653, CNAG_01681, CNAG_01690, CNAG_01691,
CNAG_01699, CNAG_01702, CNAG_01735, CNAG_01736, CNAG_01737, CNAG_01746, CNAG_01751, CNAG_01753, CNAG_01758, CNAG_01803, CNAG_01821, CNAG_07607, CNAG_07608, CNAG_01834, CNAG_01846, CNAG_01855, CNAG_01860, CNAG_01869, CNAG_01870, CNAG_01892, CNAG_01904, CNAG_01908, CNAG_01913, CNAG_01919, CNAG_01920,
CNAG_01925, CNAG_01949, CNAG_01952, CNAG_01953, CNAG_01954, CNAG_01965, CNAG_01970, CNAG_01982, CNAG_01986, CNAG_01993, CNAG_01994, CNAG_01995, CNAG_01996, CNAG_02004, CNAG_02005, CNAG_05992, CNAG_05993, CNAG_05994, CNAG_08014, CNAG_05996, CNAG_06008, CNAG_06017, CNAG_06021, CNAG_06029, CNAG_06031,
CNAG_06048, CNAG_06056, CNAG_07898, CNAG_06075, CNAG_06098, CNAG_06107, CNAG_06109, CNAG_06113, CNAG_06115, CNAG_06121, CNAG_06134, CNAG_06135, CNAG_06186, CNAG_06191, CNAG_06194, CNAG_06195, CNAG_06201, CNAG_06203, CNAG_06204, CNAG_06207, CNAG_07912, CNAG_06221, CNAG_06232, CNAG_06239, CNAG_06241,
CNAG_06242, CNAG_06251, CNAG_06985, CNAG_06259, CNAG_06266, CNAG_06273, CNAG_06291, CNAG_06294, CNAG_06297, CNAG_06298, CNAG_06311, CNAG_07933, CNAG_06312, CNAG_06329, CNAG_06331, CNAG_06332, CNAG_06336, CNAG_06341, CNAG_06357, CNAG_06358, CNAG_06371, CNAG_06372, CNAG_06373, CNAG_06374, CNAG_06383,
CNAG_06388, CNAG_06391, CNAG_06396, CNAG_06401, CNAG_06404, CNAG_06414, CNAG_07939, CNAG_06460, CNAG_06475, CNAG_07943, CNAG_06493, CNAG_06497, CNAG_06499, CNAG_06500, CNAG_06511, CNAG_06512, CNAG_06515, CNAG_06516, CNAG_05340, CNAG_05341, CNAG_05342, CNAG_05357, CNAG_07870, CNAG_05370, CNAG_05377,
CNAG_05379, CNAG_05381, CNAG_05383, CNAG_05388, CNAG_05392, CNAG_05397, CNAG_05407, CNAG_05441, CNAG_05447, CNAG_05449, CNAG_05450, CNAG_05455, CNAG_05456, CNAG_05478, CNAG_05479, CNAG_05482, CNAG_05496, CNAG_05500, CNAG_05501, CNAG_07884, CNAG_05509, CNAG_05528, CNAG_05543, CNAG_05555, CNAG_05598,
CNAG_05599, CNAG_05600, CNAG_05607, CNAG_05608, CNAG_07889, CNAG_05632, CNAG_05641, CNAG_05643, CNAG_05649, CNAG_05652, CNAG_05653, CNAG_05654
